Peptidoglycan recycling in Escherichia coli O8 (strain IAI1)

Class: Cell wall biogenesis

Member: Anhydro-N-acetylmuramic acid kinase, gene anmK (ECIAI1_1692), UniProt B7M0J7, EC 2.7.1.170
  1,6-anhydro-N-acetyl-beta-muramate + ATP + H2O = N-acetyl-D-muramate 6-phosphate + ADP + H(+) [RHEA:24952]
  Function: Catalyzes the specific phosphorylation of 1,6-anhydro-N-acetylmuramic acid (anhMurNAc) with the simultaneous cleavage of the 1,6-anhydro ring, generating MurNAc-6-P. Is required for the utilization of anhMurNAc either imported from the medium or derived from its own cell wall murein, and thus plays a role in cell wall recycling.
  Evidence for the pathway: by sequence model
Member: N-acetylmuramic acid 6-phosphate etherase, gene murQ (ECIAI1_2485), UniProt B7M6T7, EC 4.2.1.126
  N-acetyl-D-muramate 6-phosphate + H2O = N-acetyl-D-glucosamine 6-phosphate + (R)-lactate [RHEA:26410]
  Function: Specifically catalyzes the cleavage of the D-lactyl ether substituent of MurNAc 6-phosphate, producing GlcNAc 6-phosphate and D-lactate. Together with AnmK, is also required for the utilization of anhydro-N-acetylmuramic acid (anhMurNAc) either imported from the medium or derived from its own cell wall murein, and thus plays a role in cell wall recycling.
  Evidence for the pathway: by sequence model
Member: N-acetyl-D-glucosamine kinase, gene nagK (ECIAI1_1156), UniProt B7LX53, EC 2.7.1.59
  N-acetyl-D-glucosamine + ATP = N-acetyl-D-glucosamine 6-phosphate + ADP + H(+) [RHEA:17417]
  Evidence for the pathway: by sequence model
Member: Beta-hexosaminidase, gene nagZ (ECIAI1_1144), UniProt B7LX41, EC 3.2.1.52
  Hydrolysis of terminal non-reducing N-acetyl-D-hexosamine residues in N-acetyl-beta-D-hexosaminides.
  Location: Cytoplasm
  Evidence for the pathway: by sequence model
